Organism: Escherichia coli K-12 MG1655
Source: RegulonDB 14.5
Location: 3110590-3111988, reverse strand
Promoter sequences: the transcription start is the capital letter

Genes in order:
1. yghE (b2969): putative type II secretion system L-type protein YghE
2. yghD (b2968): putative type II secretion system M-type protein YghD

Transcription units:
- yghE, yghD. Weak evidence, PMID 31535128.

Operon: yghED
